Dclre1b (MGI:MGI:2156057)
GO-CAM causal activity model. Organism: Mus musculus.

Annotated activities:
- Dclre1b acts causally upstream of or within nucleotide-excision repair [sequence alignment: PMID 10848582]
Other statements:
- Dclre1b (located in nucleus) [sequence alignment: PMID 10848582]